Smith2013 - Regulation of Insulin Signalling by Oxidative Stress (BioModels BIOMD0000000474) (part 8 of 8)

Organism: Rattus
Publication: PMID 23705851
Annotated as: GO:1900407, GO:0008286, DOID:9351

Smith2013 - Regulation of Insulin Signalling by Oxidative Stress
The model describes insulin signalling (in rodent adipocytes), which includes in addition to the core pathway, the transcriptional feedback through the Forkhead box type O (FOXO) transcription factor and interaction with oxidative stress.
This model is described in the article:
Computational modelling of the regulation of Insulin signalling by oxidative stress.
Smith GR, Shanley DP.
BMC Syst Biol. 2013 May 24;7:41.
Abstract:
BACKGROUND: Existing models of insulin signalling focus on short term dynamics, rather than the longer term dynamics necessary to understand many physiologically relevant behaviours. We have developed a model of insulin signalling in rodent adipocytes that includes both transcriptional feedback through the Forkhead box type O (FOXO) transcription factor, and interaction with oxidative stress, in addition to the core pathway. In the model Reactive Oxygen Species are both generated endogenously and can be applied externally. They regulate signalling though inhibition of phosphatases and induction of the activity of Stress Activated Protein Kinases, which themselves modulate feedbacks to insulin signalling and FOXO.
RESULTS: Insulin and oxidative stress combined produce a lower degree of activation of insulin signalling than insulin alone. Fasting (nutrient withdrawal) and weak oxidative stress upregulate antioxidant defences while stronger oxidative stress leads to a short term activation of insulin signalling but if prolonged can have other effects including degradation of the insulin receptor substrate (IRS1) and FOXO. At high insulin the protective effect of moderate oxidative stress may disappear.
CONCLUSION: Our model is consistent with a wide range of experimental data, some of which is difficult to explain. Oxidative stress can have effects that are both up- and down-regulatory on insulin signalling. Our model therefore shows the complexity of the interaction between the two pathways and highlights the need for such integrated computational models to give insight into the dysregulation of insulin signalling along with more data at the individual level.A complete SBML model file can be downloaded from BIOMODELS (https://www.ebi.ac.uk/biomodels-main) with unique identifier MODEL1212210000.Other files and scripts are available as additional files with this journal article and can be downloaded from https://github.com/graham1034/Smith2012_insulin_signalling.

- function_233(IKK_P, by_ikk_phos_factor, cytoplasm, dnabound, dnabound_Foxo1_Pa1_Pd0_Pe1_pUb1, kkin) = dnabound_Foxo1_Pa1_Pd0_Pe1_pUb1 * dnabound * IKK_P * cytoplasm * by_ikk_phos_factor * kkin / dnabound
- function_234(PP2A, cytoplasm, cytoplasm_Foxo1_Pa1_Pd1_Pe0_pUb0, kdephos) = cytoplasm_Foxo1_Pa1_Pd1_Pe0_pUb0 * cytoplasm * PP2A * cytoplasm * kdephos / cytoplasm
- function_235(PP2A, cytoplasm, kdephos, nucleus, nucleus_Foxo1_Pa1_Pd1_Pe0_pUb0) = nucleus_Foxo1_Pa1_Pd1_Pe0_pUb0 * nucleus * PP2A * cytoplasm * kdephos / nucleus
- function_236(PP2A, cytoplasm, dnabound, dnabound_Foxo1_Pa1_Pd1_Pe0_pUb0, kdephos) = dnabound_Foxo1_Pa1_Pd1_Pe0_pUb0 * dnabound * PP2A * cytoplasm * kdephos / dnabound
- function_237(PP2A, cytoplasm, cytoplasm_Foxo1_Pa1_Pd1_Pe0_pUb1, kdephos) = cytoplasm_Foxo1_Pa1_Pd1_Pe0_pUb1 * cytoplasm * PP2A * cytoplasm * kdephos / cytoplasm
- function_238(PP2A, cytoplasm, kdephos, nucleus, nucleus_Foxo1_Pa1_Pd1_Pe0_pUb1) = nucleus_Foxo1_Pa1_Pd1_Pe0_pUb1 * nucleus * PP2A * cytoplasm * kdephos / nucleus
- function_239(PP2A, cytoplasm, dnabound, dnabound_Foxo1_Pa1_Pd1_Pe0_pUb1, kdephos) = dnabound_Foxo1_Pa1_Pd1_Pe0_pUb1 * dnabound * PP2A * cytoplasm * kdephos / dnabound
- function_240(PP2A, cytoplasm, cytoplasm_Foxo1_Pa1_Pd1_Pe1_pUb0, kdephos) = cytoplasm_Foxo1_Pa1_Pd1_Pe1_pUb0 * cytoplasm * PP2A * cytoplasm * kdephos / cytoplasm
- function_241(PP2A, cytoplasm, kdephos, nucleus, nucleus_Foxo1_Pa1_Pd1_Pe1_pUb0) = nucleus_Foxo1_Pa1_Pd1_Pe1_pUb0 * nucleus * PP2A * cytoplasm * kdephos / nucleus
- function_242(PP2A, cytoplasm, dnabound, dnabound_Foxo1_Pa1_Pd1_Pe1_pUb0, kdephos) = dnabound_Foxo1_Pa1_Pd1_Pe1_pUb0 * dnabound * PP2A * cytoplasm * kdephos / dnabound
- function_243(PP2A, cytoplasm, cytoplasm_Foxo1_Pa1_Pd1_Pe1_pUb1, kdephos) = cytoplasm_Foxo1_Pa1_Pd1_Pe1_pUb1 * cytoplasm * PP2A * cytoplasm * kdephos / cytoplasm
- function_244(PP2A, cytoplasm, kdephos, nucleus, nucleus_Foxo1_Pa1_Pd1_Pe1_pUb1) = nucleus_Foxo1_Pa1_Pd1_Pe1_pUb1 * nucleus * PP2A * cytoplasm * kdephos / nucleus
- function_245(PP2A, cytoplasm, dnabound, dnabound_Foxo1_Pa1_Pd1_Pe1_pUb1, kdephos) = dnabound_Foxo1_Pa1_Pd1_Pe1_pUb1 * dnabound * PP2A * cytoplasm * kdephos / dnabound
- function_246(JNK_P, by_jnk_phos_factor, cytoplasm, cytoplasm_Foxo1_Pa0_Pd0_Pe0_pUb0, kkin) = cytoplasm_Foxo1_Pa0_Pd0_Pe0_pUb0 * cytoplasm * JNK_P * cytoplasm * by_jnk_phos_factor * kkin / cytoplasm
- function_247(JNK_P, by_jnk_phos_factor, cytoplasm, kkin, nucleus, nucleus_Foxo1_Pa0_Pd0_Pe0_pUb0) = nucleus_Foxo1_Pa0_Pd0_Pe0_pUb0 * nucleus * JNK_P * cytoplasm * by_jnk_phos_factor * kkin / nucleus
- function_248(JNK_P, by_jnk_phos_factor, cytoplasm, dnabound, dnabound_Foxo1_Pa0_Pd0_Pe0_pUb0, kkin) = dnabound_Foxo1_Pa0_Pd0_Pe0_pUb0 * dnabound * JNK_P * cytoplasm * by_jnk_phos_factor * kkin / dnabound
- function_249(JNK_P, by_jnk_phos_factor, cytoplasm, cytoplasm_Foxo1_Pa0_Pd0_Pe0_pUb1, kkin) = cytoplasm_Foxo1_Pa0_Pd0_Pe0_pUb1 * cytoplasm * JNK_P * cytoplasm * by_jnk_phos_factor * kkin / cytoplasm
- function_250(JNK_P, by_jnk_phos_factor, cytoplasm, kkin, nucleus, nucleus_Foxo1_Pa0_Pd0_Pe0_pUb1) = nucleus_Foxo1_Pa0_Pd0_Pe0_pUb1 * nucleus * JNK_P * cytoplasm * by_jnk_phos_factor * kkin / nucleus
- function_251(JNK_P, by_jnk_phos_factor, cytoplasm, dnabound, dnabound_Foxo1_Pa0_Pd0_Pe0_pUb1, kkin) = dnabound_Foxo1_Pa0_Pd0_Pe0_pUb1 * dnabound * JNK_P * cytoplasm * by_jnk_phos_factor * kkin / dnabound
- function_252(PP2A, cytoplasm, cytoplasm_Foxo1_Pa0_Pd0_Pe1_pUb0, kdephos) = cytoplasm_Foxo1_Pa0_Pd0_Pe1_pUb0 * cytoplasm * PP2A * cytoplasm * kdephos / cytoplasm
- function_253(PP2A, cytoplasm, kdephos, nucleus, nucleus_Foxo1_Pa0_Pd0_Pe1_pUb0) = nucleus_Foxo1_Pa0_Pd0_Pe1_pUb0 * nucleus * PP2A * cytoplasm * kdephos / nucleus
- function_254(PP2A, cytoplasm, dnabound, dnabound_Foxo1_Pa0_Pd0_Pe1_pUb0, kdephos) = dnabound_Foxo1_Pa0_Pd0_Pe1_pUb0 * dnabound * PP2A * cytoplasm * kdephos / dnabound
- function_255(PP2A, cytoplasm, cytoplasm_Foxo1_Pa0_Pd0_Pe1_pUb1, kdephos) = cytoplasm_Foxo1_Pa0_Pd0_Pe1_pUb1 * cytoplasm * PP2A * cytoplasm * kdephos / cytoplasm
- function_256(PP2A, cytoplasm, kdephos, nucleus, nucleus_Foxo1_Pa0_Pd0_Pe1_pUb1) = nucleus_Foxo1_Pa0_Pd0_Pe1_pUb1 * nucleus * PP2A * cytoplasm * kdephos / nucleus
- function_257(PP2A, cytoplasm, dnabound, dnabound_Foxo1_Pa0_Pd0_Pe1_pUb1, kdephos) = dnabound_Foxo1_Pa0_Pd0_Pe1_pUb1 * dnabound * PP2A * cytoplasm * kdephos / dnabound
- function_258(JNK_P, by_jnk_phos_factor, cytoplasm, cytoplasm_Foxo1_Pa0_Pd1_Pe0_pUb0, kkin) = cytoplasm_Foxo1_Pa0_Pd1_Pe0_pUb0 * cytoplasm * JNK_P * cytoplasm * by_jnk_phos_factor * kkin / cytoplasm
- function_259(JNK_P, by_jnk_phos_factor, cytoplasm, kkin, nucleus, nucleus_Foxo1_Pa0_Pd1_Pe0_pUb0) = nucleus_Foxo1_Pa0_Pd1_Pe0_pUb0 * nucleus * JNK_P * cytoplasm * by_jnk_phos_factor * kkin / nucleus
- function_260(JNK_P, by_jnk_phos_factor, cytoplasm, dnabound, dnabound_Foxo1_Pa0_Pd1_Pe0_pUb0, kkin) = dnabound_Foxo1_Pa0_Pd1_Pe0_pUb0 * dnabound * JNK_P * cytoplasm * by_jnk_phos_factor * kkin / dnabound
- function_261(JNK_P, by_jnk_phos_factor, cytoplasm, cytoplasm_Foxo1_Pa0_Pd1_Pe0_pUb1, kkin) = cytoplasm_Foxo1_Pa0_Pd1_Pe0_pUb1 * cytoplasm * JNK_P * cytoplasm * by_jnk_phos_factor * kkin / cytoplasm
- function_262(JNK_P, by_jnk_phos_factor, cytoplasm, kkin, nucleus, nucleus_Foxo1_Pa0_Pd1_Pe0_pUb1) = nucleus_Foxo1_Pa0_Pd1_Pe0_pUb1 * nucleus * JNK_P * cytoplasm * by_jnk_phos_factor * kkin / nucleus
- function_263(JNK_P, by_jnk_phos_factor, cytoplasm, dnabound, dnabound_Foxo1_Pa0_Pd1_Pe0_pUb1, kkin) = dnabound_Foxo1_Pa0_Pd1_Pe0_pUb1 * dnabound * JNK_P * cytoplasm * by_jnk_phos_factor * kkin / dnabound
- function_264(PP2A, cytoplasm, cytoplasm_Foxo1_Pa0_Pd1_Pe1_pUb0, kdephos) = cytoplasm_Foxo1_Pa0_Pd1_Pe1_pUb0 * cytoplasm * PP2A * cytoplasm * kdephos / cytoplasm
- function_265(PP2A, cytoplasm, kdephos, nucleus, nucleus_Foxo1_Pa0_Pd1_Pe1_pUb0) = nucleus_Foxo1_Pa0_Pd1_Pe1_pUb0 * nucleus * PP2A * cytoplasm * kdephos / nucleus
- function_266(PP2A, cytoplasm, dnabound, dnabound_Foxo1_Pa0_Pd1_Pe1_pUb0, kdephos) = dnabound_Foxo1_Pa0_Pd1_Pe1_pUb0 * dnabound * PP2A * cytoplasm * kdephos / dnabound
- function_267(PP2A, cytoplasm, cytoplasm_Foxo1_Pa0_Pd1_Pe1_pUb1, kdephos) = cytoplasm_Foxo1_Pa0_Pd1_Pe1_pUb1 * cytoplasm * PP2A * cytoplasm * kdephos / cytoplasm
- function_268(PP2A, cytoplasm, kdephos, nucleus, nucleus_Foxo1_Pa0_Pd1_Pe1_pUb1) = nucleus_Foxo1_Pa0_Pd1_Pe1_pUb1 * nucleus * PP2A * cytoplasm * kdephos / nucleus
- function_269(PP2A, cytoplasm, dnabound, dnabound_Foxo1_Pa0_Pd1_Pe1_pUb1, kdephos) = dnabound_Foxo1_Pa0_Pd1_Pe1_pUb1 * dnabound * PP2A * cytoplasm * kdephos / dnabound
- function_270(JNK_P, by_jnk_phos_factor, cytoplasm, cytoplasm_Foxo1_Pa1_Pd0_Pe0_pUb0, kkin) = cytoplasm_Foxo1_Pa1_Pd0_Pe0_pUb0 * cytoplasm * JNK_P * cytoplasm * by_jnk_phos_factor * kkin / cytoplasm
- function_271(JNK_P, by_jnk_phos_factor, cytoplasm, kkin, nucleus, nucleus_Foxo1_Pa1_Pd0_Pe0_pUb0) = nucleus_Foxo1_Pa1_Pd0_Pe0_pUb0 * nucleus * JNK_P * cytoplasm * by_jnk_phos_factor * kkin / nucleus
- function_272(JNK_P, by_jnk_phos_factor, cytoplasm, dnabound, dnabound_Foxo1_Pa1_Pd0_Pe0_pUb0, kkin) = dnabound_Foxo1_Pa1_Pd0_Pe0_pUb0 * dnabound * JNK_P * cytoplasm * by_jnk_phos_factor * kkin / dnabound
- function_273(JNK_P, by_jnk_phos_factor, cytoplasm, cytoplasm_Foxo1_Pa1_Pd0_Pe0_pUb1, kkin) = cytoplasm_Foxo1_Pa1_Pd0_Pe0_pUb1 * cytoplasm * JNK_P * cytoplasm * by_jnk_phos_factor * kkin / cytoplasm
- function_274(JNK_P, by_jnk_phos_factor, cytoplasm, kkin, nucleus, nucleus_Foxo1_Pa1_Pd0_Pe0_pUb1) = nucleus_Foxo1_Pa1_Pd0_Pe0_pUb1 * nucleus * JNK_P * cytoplasm * by_jnk_phos_factor * kkin / nucleus
- function_275(JNK_P, by_jnk_phos_factor, cytoplasm, dnabound, dnabound_Foxo1_Pa1_Pd0_Pe0_pUb1, kkin) = dnabound_Foxo1_Pa1_Pd0_Pe0_pUb1 * dnabound * JNK_P * cytoplasm * by_jnk_phos_factor * kkin / dnabound
- function_276(PP2A, cytoplasm, cytoplasm_Foxo1_Pa1_Pd0_Pe1_pUb0, kdephos) = cytoplasm_Foxo1_Pa1_Pd0_Pe1_pUb0 * cytoplasm * PP2A * cytoplasm * kdephos / cytoplasm
- function_277(PP2A, cytoplasm, kdephos, nucleus, nucleus_Foxo1_Pa1_Pd0_Pe1_pUb0) = nucleus_Foxo1_Pa1_Pd0_Pe1_pUb0 * nucleus * PP2A * cytoplasm * kdephos / nucleus
- function_278(PP2A, cytoplasm, dnabound, dnabound_Foxo1_Pa1_Pd0_Pe1_pUb0, kdephos) = dnabound_Foxo1_Pa1_Pd0_Pe1_pUb0 * dnabound * PP2A * cytoplasm * kdephos / dnabound
- function_279(PP2A, cytoplasm, cytoplasm_Foxo1_Pa1_Pd0_Pe1_pUb1, kdephos) = cytoplasm_Foxo1_Pa1_Pd0_Pe1_pUb1 * cytoplasm * PP2A * cytoplasm * kdephos / cytoplasm
- function_280(PP2A, cytoplasm, kdephos, nucleus, nucleus_Foxo1_Pa1_Pd0_Pe1_pUb1) = nucleus_Foxo1_Pa1_Pd0_Pe1_pUb1 * nucleus * PP2A * cytoplasm * kdephos / nucleus
- function_281(PP2A, cytoplasm, dnabound, dnabound_Foxo1_Pa1_Pd0_Pe1_pUb1, kdephos) = dnabound_Foxo1_Pa1_Pd0_Pe1_pUb1 * dnabound * PP2A * cytoplasm * kdephos / dnabound
- function_282(JNK_P, by_jnk_phos_factor, cytoplasm, cytoplasm_Foxo1_Pa1_Pd1_Pe0_pUb0, kkin) = cytoplasm_Foxo1_Pa1_Pd1_Pe0_pUb0 * cytoplasm * JNK_P * cytoplasm * by_jnk_phos_factor * kkin / cytoplasm
- function_283(JNK_P, by_jnk_phos_factor, cytoplasm, kkin, nucleus, nucleus_Foxo1_Pa1_Pd1_Pe0_pUb0) = nucleus_Foxo1_Pa1_Pd1_Pe0_pUb0 * nucleus * JNK_P * cytoplasm * by_jnk_phos_factor * kkin / nucleus
- function_284(JNK_P, by_jnk_phos_factor, cytoplasm, dnabound, dnabound_Foxo1_Pa1_Pd1_Pe0_pUb0, kkin) = dnabound_Foxo1_Pa1_Pd1_Pe0_pUb0 * dnabound * JNK_P * cytoplasm * by_jnk_phos_factor * kkin / dnabound
- function_285(JNK_P, by_jnk_phos_factor, cytoplasm, cytoplasm_Foxo1_Pa1_Pd1_Pe0_pUb1, kkin) = cytoplasm_Foxo1_Pa1_Pd1_Pe0_pUb1 * cytoplasm * JNK_P * cytoplasm * by_jnk_phos_factor * kkin / cytoplasm
- function_286(JNK_P, by_jnk_phos_factor, cytoplasm, kkin, nucleus, nucleus_Foxo1_Pa1_Pd1_Pe0_pUb1) = nucleus_Foxo1_Pa1_Pd1_Pe0_pUb1 * nucleus * JNK_P * cytoplasm * by_jnk_phos_factor * kkin / nucleus
- function_287(JNK_P, by_jnk_phos_factor, cytoplasm, dnabound, dnabound_Foxo1_Pa1_Pd1_Pe0_pUb1, kkin) = dnabound_Foxo1_Pa1_Pd1_Pe0_pUb1 * dnabound * JNK_P * cytoplasm * by_jnk_phos_factor * kkin / dnabound
- function_288(PP2A, cytoplasm, cytoplasm_Foxo1_Pa1_Pd1_Pe1_pUb0, kdephos) = cytoplasm_Foxo1_Pa1_Pd1_Pe1_pUb0 * cytoplasm * PP2A * cytoplasm * kdephos / cytoplasm
- function_289(PP2A, cytoplasm, kdephos, nucleus, nucleus_Foxo1_Pa1_Pd1_Pe1_pUb0) = nucleus_Foxo1_Pa1_Pd1_Pe1_pUb0 * nucleus * PP2A * cytoplasm * kdephos / nucleus
- function_290(PP2A, cytoplasm, dnabound, dnabound_Foxo1_Pa1_Pd1_Pe1_pUb0, kdephos) = dnabound_Foxo1_Pa1_Pd1_Pe1_pUb0 * dnabound * PP2A * cytoplasm * kdephos / dnabound
- function_291(PP2A, cytoplasm, cytoplasm_Foxo1_Pa1_Pd1_Pe1_pUb1, kdephos) = cytoplasm_Foxo1_Pa1_Pd1_Pe1_pUb1 * cytoplasm * PP2A * cytoplasm * kdephos / cytoplasm
- function_292(PP2A, cytoplasm, kdephos, nucleus, nucleus_Foxo1_Pa1_Pd1_Pe1_pUb1) = nucleus_Foxo1_Pa1_Pd1_Pe1_pUb1 * nucleus * PP2A * cytoplasm * kdephos / nucleus
- function_293(PP2A, cytoplasm, dnabound, dnabound_Foxo1_Pa1_Pd1_Pe1_pUb1, kdephos) = dnabound_Foxo1_Pa1_Pd1_Pe1_pUb1 * dnabound * PP2A * cytoplasm * kdephos / dnabound
- function_294(SCF, cytoplasm, cytoplasm_Foxo1_Pa0_Pd0_Pe0_pUb0, kub) = cytoplasm_Foxo1_Pa0_Pd0_Pe0_pUb0 * cytoplasm * SCF * cytoplasm * kub / cytoplasm
- function_295(SCF, cytoplasm, kub, nucleus, nucleus_Foxo1_Pa0_Pd0_Pe0_pUb0) = nucleus_Foxo1_Pa0_Pd0_Pe0_pUb0 * nucleus * SCF * cytoplasm * kub / nucleus
- function_296(SCF, cytoplasm, dnabound, dnabound_Foxo1_Pa0_Pd0_Pe0_pUb0, kub) = dnabound_Foxo1_Pa0_Pd0_Pe0_pUb0 * dnabound * SCF * cytoplasm * kub / dnabound
- function_297(SCF, cytoplasm, cytoplasm_Foxo1_Pa0_Pd0_Pe1_pUb0, kub) = cytoplasm_Foxo1_Pa0_Pd0_Pe1_pUb0 * cytoplasm * SCF * cytoplasm * kub / cytoplasm
- function_298(SCF, cytoplasm, kub, nucleus, nucleus_Foxo1_Pa0_Pd0_Pe1_pUb0) = nucleus_Foxo1_Pa0_Pd0_Pe1_pUb0 * nucleus * SCF * cytoplasm * kub / nucleus
- function_299(SCF, cytoplasm, dnabound, dnabound_Foxo1_Pa0_Pd0_Pe1_pUb0, kub) = dnabound_Foxo1_Pa0_Pd0_Pe1_pUb0 * dnabound * SCF * cytoplasm * kub / dnabound
- function_300(SCF, cytoplasm, cytoplasm_Foxo1_Pa0_Pd1_Pe0_pUb0, kub) = cytoplasm_Foxo1_Pa0_Pd1_Pe0_pUb0 * cytoplasm * SCF * cytoplasm * kub / cytoplasm
- function_301(SCF, cytoplasm, kub, nucleus, nucleus_Foxo1_Pa0_Pd1_Pe0_pUb0) = nucleus_Foxo1_Pa0_Pd1_Pe0_pUb0 * nucleus * SCF * cytoplasm * kub / nucleus
- function_302(SCF, cytoplasm, dnabound, dnabound_Foxo1_Pa0_Pd1_Pe0_pUb0, kub) = dnabound_Foxo1_Pa0_Pd1_Pe0_pUb0 * dnabound * SCF * cytoplasm * kub / dnabound
- function_303(SCF, cytoplasm, cytoplasm_Foxo1_Pa0_Pd1_Pe1_pUb0, kub) = cytoplasm_Foxo1_Pa0_Pd1_Pe1_pUb0 * cytoplasm * SCF * cytoplasm * kub / cytoplasm
- function_304(SCF, cytoplasm, kub, nucleus, nucleus_Foxo1_Pa0_Pd1_Pe1_pUb0) = nucleus_Foxo1_Pa0_Pd1_Pe1_pUb0 * nucleus * SCF * cytoplasm * kub / nucleus
- function_305(SCF, cytoplasm, dnabound, dnabound_Foxo1_Pa0_Pd1_Pe1_pUb0, kub) = dnabound_Foxo1_Pa0_Pd1_Pe1_pUb0 * dnabound * SCF * cytoplasm * kub / dnabound
- function_306(SCF, cytoplasm, cytoplasm_Foxo1_Pa1_Pd0_Pe0_pUb0, kub) = cytoplasm_Foxo1_Pa1_Pd0_Pe0_pUb0 * cytoplasm * SCF * cytoplasm * kub / cytoplasm
- function_307(SCF, cytoplasm, kub, nucleus, nucleus_Foxo1_Pa1_Pd0_Pe0_pUb0) = nucleus_Foxo1_Pa1_Pd0_Pe0_pUb0 * nucleus * SCF * cytoplasm * kub / nucleus
- function_308(SCF, cytoplasm, dnabound, dnabound_Foxo1_Pa1_Pd0_Pe0_pUb0, kub) = dnabound_Foxo1_Pa1_Pd0_Pe0_pUb0 * dnabound * SCF * cytoplasm * kub / dnabound
- function_309(SCF, cytoplasm, cytoplasm_Foxo1_Pa1_Pd0_Pe1_pUb0, kub) = cytoplasm_Foxo1_Pa1_Pd0_Pe1_pUb0 * cytoplasm * SCF * cytoplasm * kub / cytoplasm
- function_310(SCF, cytoplasm, kub, nucleus, nucleus_Foxo1_Pa1_Pd0_Pe1_pUb0) = nucleus_Foxo1_Pa1_Pd0_Pe1_pUb0 * nucleus * SCF * cytoplasm * kub / nucleus
- function_311(SCF, cytoplasm, dnabound, dnabound_Foxo1_Pa1_Pd0_Pe1_pUb0, kub) = dnabound_Foxo1_Pa1_Pd0_Pe1_pUb0 * dnabound * SCF * cytoplasm * kub / dnabound
- function_312(SCF, cytoplasm, cytoplasm_Foxo1_Pa1_Pd1_Pe0_pUb0, kub) = cytoplasm_Foxo1_Pa1_Pd1_Pe0_pUb0 * cytoplasm * SCF * cytoplasm * kub / cytoplasm
- function_313(SCF, cytoplasm, kub, nucleus, nucleus_Foxo1_Pa1_Pd1_Pe0_pUb0) = nucleus_Foxo1_Pa1_Pd1_Pe0_pUb0 * nucleus * SCF * cytoplasm * kub / nucleus
- function_314(SCF, cytoplasm, dnabound, dnabound_Foxo1_Pa1_Pd1_Pe0_pUb0, kub) = dnabound_Foxo1_Pa1_Pd1_Pe0_pUb0 * dnabound * SCF * cytoplasm * kub / dnabound
- function_315(SCF, cytoplasm, cytoplasm_Foxo1_Pa1_Pd1_Pe1_pUb0, kub) = cytoplasm_Foxo1_Pa1_Pd1_Pe1_pUb0 * cytoplasm * SCF * cytoplasm * kub / cytoplasm
- function_316(SCF, cytoplasm, kub, nucleus, nucleus_Foxo1_Pa1_Pd1_Pe1_pUb0) = nucleus_Foxo1_Pa1_Pd1_Pe1_pUb0 * nucleus * SCF * cytoplasm * kub / nucleus
- function_317(SCF, cytoplasm, dnabound, dnabound_Foxo1_Pa1_Pd1_Pe1_pUb0, kub) = dnabound_Foxo1_Pa1_Pd1_Pe1_pUb0 * dnabound * SCF * cytoplasm * kub / dnabound
- function_318(Proteasome, cytoplasm, cytoplasm_Foxo1_Pa0_Pd0_Pe0_pUb1, kdeg) = cytoplasm_Foxo1_Pa0_Pd0_Pe0_pUb1 * cytoplasm * Proteasome * cytoplasm * kdeg / cytoplasm
- function_319(Proteasome, cytoplasm, cytoplasm_Foxo1_Pa0_Pd0_Pe1_pUb1, kdeg) = cytoplasm_Foxo1_Pa0_Pd0_Pe1_pUb1 * cytoplasm * Proteasome * cytoplasm * kdeg / cytoplasm
- function_320(Proteasome, cytoplasm, cytoplasm_Foxo1_Pa0_Pd1_Pe0_pUb1, kdeg) = cytoplasm_Foxo1_Pa0_Pd1_Pe0_pUb1 * cytoplasm * Proteasome * cytoplasm * kdeg / cytoplasm
- function_321(Proteasome, cytoplasm, cytoplasm_Foxo1_Pa0_Pd1_Pe1_pUb1, kdeg) = cytoplasm_Foxo1_Pa0_Pd1_Pe1_pUb1 * cytoplasm * Proteasome * cytoplasm * kdeg / cytoplasm
- function_322(Proteasome, cytoplasm, cytoplasm_Foxo1_Pa1_Pd0_Pe0_pUb1, kdeg) = cytoplasm_Foxo1_Pa1_Pd0_Pe0_pUb1 * cytoplasm * Proteasome * cytoplasm * kdeg / cytoplasm
- function_323(Proteasome, cytoplasm, cytoplasm_Foxo1_Pa1_Pd0_Pe1_pUb1, kdeg) = cytoplasm_Foxo1_Pa1_Pd0_Pe1_pUb1 * cytoplasm * Proteasome * cytoplasm * kdeg / cytoplasm
- function_324(Proteasome, cytoplasm, cytoplasm_Foxo1_Pa1_Pd1_Pe0_pUb1, kdeg) = cytoplasm_Foxo1_Pa1_Pd1_Pe0_pUb1 * cytoplasm * Proteasome * cytoplasm * kdeg / cytoplasm
- function_325(Proteasome, cytoplasm, cytoplasm_Foxo1_Pa1_Pd1_Pe1_pUb1, kdeg) = cytoplasm_Foxo1_Pa1_Pd1_Pe1_pUb1 * cytoplasm * Proteasome * cytoplasm * kdeg / cytoplasm
- function_326(dnabound, dnabound_Foxo1_Pa0_Pd0_Pe0_pUb0, ktranscr) = dnabound_Foxo1_Pa0_Pd0_Pe0_pUb0 * dnabound * ktranscr
- function_327(dnabound, dnabound_Foxo1_Pa0_Pd0_Pe0_pUb0, ktranscr) = dnabound_Foxo1_Pa0_Pd0_Pe0_pUb0 * dnabound * ktranscr
- function_328(dnabound, dnabound_Foxo1_Pa0_Pd0_Pe0_pUb1, ktranscr) = dnabound_Foxo1_Pa0_Pd0_Pe0_pUb1 * dnabound * ktranscr
- function_329(dnabound, dnabound_Foxo1_Pa0_Pd0_Pe0_pUb1, ktranscr) = dnabound_Foxo1_Pa0_Pd0_Pe0_pUb1 * dnabound * ktranscr
- function_330(dnabound, dnabound_Foxo1_Pa0_Pd0_Pe1_pUb0, ktranscr) = dnabound_Foxo1_Pa0_Pd0_Pe1_pUb0 * dnabound * ktranscr
- function_331(dnabound, dnabound_Foxo1_Pa0_Pd0_Pe1_pUb0, ktranscr) = dnabound_Foxo1_Pa0_Pd0_Pe1_pUb0 * dnabound * ktranscr
- function_332(dnabound, dnabound_Foxo1_Pa0_Pd0_Pe1_pUb1, ktranscr) = dnabound_Foxo1_Pa0_Pd0_Pe1_pUb1 * dnabound * ktranscr
- function_333(dnabound, dnabound_Foxo1_Pa0_Pd0_Pe1_pUb1, ktranscr) = dnabound_Foxo1_Pa0_Pd0_Pe1_pUb1 * dnabound * ktranscr
- function_334(dnabound, dnabound_Foxo1_Pa0_Pd1_Pe0_pUb0, ktranscr) = dnabound_Foxo1_Pa0_Pd1_Pe0_pUb0 * dnabound * ktranscr
- function_335(dnabound, dnabound_Foxo1_Pa0_Pd1_Pe0_pUb0, ktranscr) = dnabound_Foxo1_Pa0_Pd1_Pe0_pUb0 * dnabound * ktranscr
- function_336(dnabound, dnabound_Foxo1_Pa0_Pd1_Pe0_pUb1, ktranscr) = dnabound_Foxo1_Pa0_Pd1_Pe0_pUb1 * dnabound * ktranscr
- function_337(dnabound, dnabound_Foxo1_Pa0_Pd1_Pe0_pUb1, ktranscr) = dnabound_Foxo1_Pa0_Pd1_Pe0_pUb1 * dnabound * ktranscr
- function_338(dnabound, dnabound_Foxo1_Pa0_Pd1_Pe1_pUb0, ktranscr) = dnabound_Foxo1_Pa0_Pd1_Pe1_pUb0 * dnabound * ktranscr
- function_339(dnabound, dnabound_Foxo1_Pa0_Pd1_Pe1_pUb0, ktranscr) = dnabound_Foxo1_Pa0_Pd1_Pe1_pUb0 * dnabound * ktranscr
- function_340(dnabound, dnabound_Foxo1_Pa0_Pd1_Pe1_pUb1, ktranscr) = dnabound_Foxo1_Pa0_Pd1_Pe1_pUb1 * dnabound * ktranscr
- function_341(dnabound, dnabound_Foxo1_Pa0_Pd1_Pe1_pUb1, ktranscr) = dnabound_Foxo1_Pa0_Pd1_Pe1_pUb1 * dnabound * ktranscr
- function_342(dnabound, dnabound_Foxo1_Pa1_Pd0_Pe0_pUb0, ktranscr) = dnabound_Foxo1_Pa1_Pd0_Pe0_pUb0 * dnabound * ktranscr
- function_343(dnabound, dnabound_Foxo1_Pa1_Pd0_Pe0_pUb0, ktranscr) = dnabound_Foxo1_Pa1_Pd0_Pe0_pUb0 * dnabound * ktranscr
- function_344(dnabound, dnabound_Foxo1_Pa1_Pd0_Pe0_pUb1, ktranscr) = dnabound_Foxo1_Pa1_Pd0_Pe0_pUb1 * dnabound * ktranscr
- function_345(dnabound, dnabound_Foxo1_Pa1_Pd0_Pe0_pUb1, ktranscr) = dnabound_Foxo1_Pa1_Pd0_Pe0_pUb1 * dnabound * ktranscr
- function_346(dnabound, dnabound_Foxo1_Pa1_Pd0_Pe1_pUb0, ktranscr) = dnabound_Foxo1_Pa1_Pd0_Pe1_pUb0 * dnabound * ktranscr
- function_347(dnabound, dnabound_Foxo1_Pa1_Pd0_Pe1_pUb0, ktranscr) = dnabound_Foxo1_Pa1_Pd0_Pe1_pUb0 * dnabound * ktranscr
- function_348(dnabound, dnabound_Foxo1_Pa1_Pd0_Pe1_pUb1, ktranscr) = dnabound_Foxo1_Pa1_Pd0_Pe1_pUb1 * dnabound * ktranscr
- function_349(dnabound, dnabound_Foxo1_Pa1_Pd0_Pe1_pUb1, ktranscr) = dnabound_Foxo1_Pa1_Pd0_Pe1_pUb1 * dnabound * ktranscr
- function_350(dnabound, dnabound_Foxo1_Pa1_Pd1_Pe0_pUb0, ktranscr) = dnabound_Foxo1_Pa1_Pd1_Pe0_pUb0 * dnabound * ktranscr
- function_351(dnabound, dnabound_Foxo1_Pa1_Pd1_Pe0_pUb0, ktranscr) = dnabound_Foxo1_Pa1_Pd1_Pe0_pUb0 * dnabound * ktranscr
- function_352(dnabound, dnabound_Foxo1_Pa1_Pd1_Pe0_pUb1, ktranscr) = dnabound_Foxo1_Pa1_Pd1_Pe0_pUb1 * dnabound * ktranscr
- function_353(dnabound, dnabound_Foxo1_Pa1_Pd1_Pe0_pUb1, ktranscr) = dnabound_Foxo1_Pa1_Pd1_Pe0_pUb1 * dnabound * ktranscr
- function_354(dnabound, dnabound_Foxo1_Pa1_Pd1_Pe1_pUb0, ktranscr) = dnabound_Foxo1_Pa1_Pd1_Pe1_pUb0 * dnabound * ktranscr
- function_355(dnabound, dnabound_Foxo1_Pa1_Pd1_Pe1_pUb0, ktranscr) = dnabound_Foxo1_Pa1_Pd1_Pe1_pUb0 * dnabound * ktranscr
- function_356(dnabound, dnabound_Foxo1_Pa1_Pd1_Pe1_pUb1, ktranscr) = dnabound_Foxo1_Pa1_Pd1_Pe1_pUb1 * dnabound * ktranscr
- function_357(dnabound, dnabound_Foxo1_Pa1_Pd1_Pe1_pUb1, ktranscr) = dnabound_Foxo1_Pa1_Pd1_Pe1_pUb1 * dnabound * ktranscr
- function_1(InR, Ins, cellsurface, extracellular, k1) = k1 * Ins * extracellular * InR * cellsurface
- function_2(Ins_InR, cellsurface, kminus1) = kminus1 * Ins_InR * cellsurface
- function_3(Ins_InR, cellsurface, k3) = k3 * Ins_InR * cellsurface / cellsurface
- function_4(Ins, Ins_InR_P, cellsurface, extracellular, k2) = k2 * Ins * extracellular * Ins_InR_P * cellsurface
- function_5(Ins_2_InR_P, cellsurface, kminus2) = kminus2 * Ins_2_InR_P * cellsurface
- function_6(Ins_InR_P, PTP1B, cellsurface, cytoplasm, kminus3) = kminus3 * PTP1B * cytoplasm * Ins_InR_P * cellsurface / cellsurface
- function_7(InR, cellsurface, k4) = k4 * InR * cellsurface
- function_8(cytoplasm, cytoplasm_InR, kminus4) = kminus4 * cytoplasm_InR * cytoplasm
- function_9(Ins_2_InR_P, cellsurface, k4prime) = k4prime * Ins_2_InR_P * cellsurface
- function_10(cytoplasm, cytoplasm_Ins_2_InR_P, kminus4prime) = kminus4prime * cytoplasm_Ins_2_InR_P * cytoplasm
- function_11(Ins_InR_P, cellsurface, k4prime) = k4prime * Ins_InR_P * cellsurface
- function_12(cytoplasm, cytoplasm_Ins_InR_P, kminus4prime) = kminus4prime * cytoplasm_Ins_InR_P * cytoplasm
- function_13(PTP1B, cytoplasm, cytoplasm_Ins_2_InR_P, k6) = k6 * PTP1B * cytoplasm * cytoplasm_Ins_2_InR_P * cytoplasm / cytoplasm
- function_14(PTP1B, cytoplasm, cytoplasm_Ins_InR_P, k6) = k6 * PTP1B * cytoplasm * cytoplasm_Ins_InR_P * cytoplasm / cytoplasm
- function_15(IRS1_TyrP_PI3K, PIP2, cytoplasm, k9, k9_basal) = (k9_basal + k9 * IRS1_TyrP_PI3K * cytoplasm) * PIP2 * cytoplasm / cytoplasm
- function_16(PI345P3, PTEN, cytoplasm, kminus9, kminus9_basal) = (kminus9_basal + kminus9 * PTEN * cytoplasm) * PI345P3 * cytoplasm / cytoplasm
- function_17(Akt, PI345P3, cytoplasm, k11, pip3_basal) = k11 * Akt * cytoplasm * {PI345P3 * cytoplasm - pip3_basal if PI345P3 * cytoplasm > pip3_basal; otherwise 0} / cytoplasm
- function_18(Akt_P2, PP2A, cytoplasm, kminus11) = kminus11 * PP2A * cytoplasm * Akt_P2 * cytoplasm / cytoplasm
- function_19(AS160, Akt_P2, cytoplasm, kr16a) = kr16a * Akt_P2 * cytoplasm * AS160 * cytoplasm / cytoplasm
- function_20(AS160_P, PP2A, cytoplasm, kminusr16a) = kminusr16a * PP2A * cytoplasm * AS160_P * cytoplasm / cytoplasm

Parameters
k1 = 2e-05; kminus1 = 12072; k2 = 1.2e-05; kminus2 = 90000; k3 = 2500; kminus3 = 2e-06; k4 = 0.0333333; kminus4 = 0.3; k4prime = 0.0021; kminus4prime = 0.00021; k6 = 4.61e-06; cellsurf_vol = 1
cyto_vol = 1; vextracellular = 8.3e-12; vcellsurface = 6.4e-14; vcytoplasm = 1.65e-11; navo = 6.02e+23; k9_basal = 0.13145; k9 = 0.0055; kminus9_basal = 2.7; kminus9 = 0.0014; k11 = 2.5e-05; kminus11 = 1.1878e-06; k12 = 3.5e-05
kminus12 = 1.25e-06; kr16a = 0.000333; kminusr16a = 1e-06; k13_basal = 0.015; k13 = 7.5e-06; kminus13 = 0.167; k14 = 110.88; kminus14 = 0.001155; sc_pip = 1000; pip3_basal = 200; k30f = 0.08; k30r = 0.005
k31f = 0.00027; k31r = 0.002; k34f = 2e-05; k34r1 = 0.001; k34r2 = 0.25; k34r3 = 0.001; k35f = 450; k35r = 0.12; k36f = 180; ros_perm = 7.4e+08; membrane_area = 6.5e-09; k38r = 2
k38f = 0.05; sc_ros = 1000; k7 = 5.8; kminus7a = 8.75e-05; kminus7b = 2.8e-06; k8 = 2.6e-06; kminus8 = 1.55; IRp = 90000; molec_per_fm = 6.02e+08; k2psp = 0.00022; kcat82 = 3; Km82 = 100
k_irs1_basal_syn = 260; k_irs1_basal_degr = 0.001; k_irs1_polyserp_degr = 0.01; kcat51 = 0.87; kcat52 = 6.95; Km51 = 100; Km52 = 100; k42f = 5e-05; k42r = 5e-07; k43f = 5e-05; k43r = 5e-07; alpha_ox = 5
k32f = 0.0006; k32r = 0.0004; by_jnk_phos_factor = 2; by_ikk_phos_factor = 3